L-tryptophan biosynthesis in Oryza sativa subsp. japonica (Rice)

Class: Amino-acid biosynthesis

Sub-pathway: L-tryptophan from chorismate
Step 1 of 5: Anthranilate synthase alpha subunit 1, chloroplastic, gene ASA1 (Os03g0826500), UniProt Q94GF1, EC 4.1.3.27
  chorismate + L-glutamine => anthranilate + pyruvate + L-glutamate + H(+) [RHEA:21732] PMID:15159631
  Regulation: Feedback inhibition by tryptophan.
  Location: Plastid, chloroplast
  Function: Part of a heterotetrameric complex that catalyzes the two-step biosynthesis of anthranilate, an intermediate in the biosynthesis of L-tryptophan. In the first step, the glutamine-binding beta subunit of anthranilate synthase (AS) provides the glutamine amidotransferase activity which generates ammonia as a substrate that, along with chorismate, is used in the second step, catalyzed by the large alpha subunit of AS to produce anthranilate.
  Evidence for the pathway: experimental (PMID:15159631)
Step 1 of 5: Anthranilate synthase alpha subunit 2, chloroplastic, gene ASA2 (Os03g0264400), UniProt Q9XJ29, EC 4.1.3.27
  chorismate + L-glutamine => anthranilate + pyruvate + L-glutamate + H(+) [RHEA:21732] PMID:15159631
  Regulation: Feedback inhibition by tryptophan.
  Location: Plastid, chloroplast
  Evidence for the pathway: experimental (PMID:15159631)
Step 1 of 5: Anthranilate synthase beta subunit 1, chloroplastic, gene ASB1 (Os04g0463500), UniProt Q7XUS2, EC 4.1.3.27
  chorismate + L-glutamine => anthranilate + pyruvate + L-glutamate + H(+) [RHEA:21732] PMID:15159631
  Location: Plastid, chloroplast
  Evidence for the pathway: experimental (PMID:15159631)
Step 1 of 5: Anthranilate synthase beta subunit 2, chloroplastic, gene ASB2 (Os03g0718000), UniProt Q764B9, EC 4.1.3.27
  chorismate + L-glutamine => anthranilate + pyruvate + L-glutamate + H(+) [RHEA:21732] PMID:15159631
  Location: Plastid, chloroplast
  Function: Part of a heterotetrameric complex that catalyzes the two-step biosynthesis of anthranilate, an intermediate in the biosynthesis of L-tryptophan. In the first step, the glutamine-binding beta subunit of anthranilate synthase (AS) provides the glutamine amidotransferase activity which generates ammonia as a substrate that, along with chorismate, is used in the second step, catalyzed by the large alpha subunit of AS to produce anthranilate.
  Evidence for the pathway: curator inference
